brain development enabled by psmb1 (D.rerio)
Organism: Danio rerio
Type: Gene Ontology causal activity model
Gene products: psmb1

Activities:
1. activity of psmb1 [mutant phenotype: PMID 32129449]
   is causally upstream of or within brain development [mutant phenotype: PMID 32129449]
Other statements:
- brain development
- molecular_function
- psmb1